MNXR174698: monosaccharide-transporting ATPase

Reaction: H(+) (MNXM1) [side 1] + ADP (MNXM40333) [side 1] + beta-L-fructofuranose (MNXM44128) [side 1] + phosphate (MNXM9) [side 1] = ATP (MNXM3) [side 1] + beta-L-fructofuranose (MNXM44128) [side 2] + H2O (WATER) [side 1]
Mass and charge balanced. Transport between compartments.
Compounds:
- H(+) (MNXM1; mnx:PROTON), H, charge 1, SMILES [H+]
- ADP (MNXM40333; chebi:456216), C10H12N5O10P2, charge -3, SMILES NC1=NC=NC2=C1N=CN2[C@@H]1O[C@H](COP(=O)([O-])OP(=O)([O-])[O-])[C@@H](O)[C@H]1O
- beta-L-fructofuranose (MNXM44128; chebi:43703), C6H12O6, charge 0, SMILES OC[C@@H]1O[C@@](O)(CO)[C@H](O)[C@H]1O
- phosphate (MNXM9; chebi:43474), HO4P, charge -2, SMILES [H]OP(=O)([O-])[O-]
- ATP (MNXM3; chebi:30616), C10H12N5O13P3, charge -4, SMILES NC1=NC=NC2=C1N=CN2[C@@H]1O[C@H](COP(=O)([O-])OP(=O)([O-])OP(=O)([O-])[O-])[C@@H](O)[C@H]1O
- H2O (WATER; mnx:WATER), H2O, charge 0, SMILES [H]O[H]
EC numbers: 3.6.3.17 (Transferred entry: 7.5.2.8)

The same reaction in each source database:
- ModelSEED rxn18376 (monosaccharide-transporting ATPase; 3.6.3.17-RXN.ce.metaexp.CPD-10730_CPD-10730; ATP phosphohydrolase (monosaccharide-importing)): H2O [inside] + ATP [inside] + beta-L-fructofuranose [outside] = ADP [inside] + Phosphate [inside] + H+ [inside] + beta-L-fructofuranose [inside]
